MNXR161964: Phospholipid: diacylglycerol acyltransferase (16:0/20:5(5Z,8Z,11Z,14Z,17Z)/16:0)

Reaction: 1,2-Diacyl-sn-glycerol(16:0/20:5(5Z,8Z,11Z,14Z,17Z)) (MNXM1091517) + Phosphatidylcholine(14:0/16:0) (MNXM1093703) = 1-14:0-2-lysophosphatidylcholine (MNXM1091648) + Triacylglycerol (16:0/20:5(5Z,8Z,11Z,14Z,17Z)/16:0) (MNXM1094180)
Not balanced or not checked.

The same reaction in each source database:
- BiGG PLDAGAT_PALM_EPA_PALM_PC_1_c (Phospholipid: diacylglycerol acyltransferase (16:0/20:5(5Z,8Z,11Z,14Z,17Z)/16:0)): 1-14:0-2-lysophosphatidylcholine + Triacylglycerol (16:0/20:5(5Z,8Z,11Z,14Z,17Z)/16:0) = 1,2-Diacyl-sn-glycerol(16:0/20:5(5Z,8Z,11Z,14Z,17Z)) + Phosphatidylcholine(14:0/16:0)
